MNXR176330: UDP-galactose-dependent digalactosyldiacylglycerol synthase

Reaction: UDP (MNXM1102128) + H(+) (MNXM1) + 1-18:3-2-16:2-digalactosyldiacylglycerol (MNXM32579) = UDP-alpha-D-galactose (MNXM1104754) + 1-18:3-2-16:2-monogalactosyldiacylglycerol (MNXM7981)
Mass and charge balanced.
EC numbers: 2.4.1.241 (digalactosyldiacylglycerol synthase)

The same reaction in each source database:
- ModelSEED rxn22694 (UDP-galactose-dependent digalactosyldiacylglycerol synthase; DGD1; DGD2; DGDG synthase (ambiguous); RXN-1225.c.metaexp.CPD-8078_CPD-8303; UDP-galactose-dependent DGDG synthase; UDP-galactose:3-(beta-D-galactosyl)-1,2-diacyl-sn-glycerol 6-alpha-galactosyltransferase; UDP-galactose:MGDG galactosyltransferase; digalactosyldiacylglycerol synthase): UDP-galactose + 1-(9Z,12Z,15Z-octadecatrienoyl)-2-(7Z,10Z-hexadecadienoyl)-3-O-beta-D-galactosyl-sn-glycerol = UDP + 1-(9Z,12Z,15Z-octadecatrienoyl)-2-(7Z,10Z-hexadecadienoyl)-3-O-[alpha-D-galactosyl-(1->6)-O-beta-D-galactosyl]-sn-glycerol
- ModelSEED rxn37136 (UDP-galactose-dependent digalactosyldiacylglycerol synthase; DGD1; DGD2; DGDG synthase (ambiguous); RXN-1225.d.metaexp.CPD-8078_CPD-8303; UDP-galactose-dependent DGDG synthase; UDP-galactose:3-(beta-D-galactosyl)-1,2-diacyl-sn-glycerol 6-alpha-galactosyltransferase; UDP-galactose:MGDG galactosyltransferase; digalactosyldiacylglycerol synthase): UDP-galactose + 1-(9Z,12Z,15Z-octadecatrienoyl)-2-(7Z,10Z-hexadecadienoyl)-3-O-beta-D-galactosyl-sn-glycerol = UDP + 1-(9Z,12Z,15Z-octadecatrienoyl)-2-(7Z,10Z-hexadecadienoyl)-3-O-[alpha-D-galactosyl-(1->6)-O-beta-D-galactosyl]-sn-glycerol
